Relations of Homo sapiens PGK1 in HumanCyc, through Pathway Commons
Pathway Commons derived these pairs by rule from the database's reactions. Any PMIDs belong to those reactions, and may not test the pair.

PGK1 catalyses a step that follows the step catalysed by GLYCTK [PMID 18463139]; PGM2L1 [PMID 18463139].
PGK1 catalyses a step that precedes the step catalysed by PGM2L1 [PMID 18463139]; PHGDH [PMID 1278465, 3453121, 5009693, 6771269, 7391027, 10713460 and 3 more].